Possible Homo sapiens genes, matched automatically to the figure's text: BRAF, ACF, KRAS, APC

Caption: Carcinogenetic pathway and classification of colorectal cancer. Colorectal cancer (CRC) arises through accumulation of multiple acquired genetic and epigenetic alterations. Adenomas and CRCs can be classified into several sub-groups based on the status of DNA methylation and associated genetic mutations, suggesting that the different types of CRC developed through different molecular carcinogenetic pathways. DNA methylation accumulation occurs during aberrant cell expansion and is usually completed at adenoma stage. Non-polypoid colorectal neoplasms are hypothesized to develop through de novo pathway, whereas the epigenetic features of laterally spreading tumors have not yet been fully investigated.
Paper: Accumulation of aberrant DNA methylation during colorectal cancer development. Eiji Sakai, et al. World J Gastroenterol. 2014 Jan 28;20(4):978-987. PMC3921549, F1
Pathway figure: Carcinogenetic pathway and classification of colorectal cancer
